A compound

Properties:
Formula: C9H11NO2
Exact mass: 165.0790
Mol weight: 165.19

The compound described above: Benzocaine
KEGG compound C07527
Also called: Ethyl aminobenzoate

Comment:
Same as: D00552

Cross-references:
CAS: 94-09-7
PubChem: 9730
NIKKAJI: J4.690F
